Transferred to 1.6.5.11
EC 1.6.99.5
Class: Oxidoreductases > Acting on NADH or NADPH > With unknown physiological acceptors

Comment
  Transferred entry: NADH dehydrogenase (quinone). Transferred to EC 1.6.5.11, NADH dehydrogenase (quinone)

History
  EC 1.6.99.5 created 1972, deleted 2014
